Accumulation, Damaged mitochondrial DNA leads to Accelerated, Aging
Key event relationship 662, AOP-Wiki
Upstream event: Accumulation, Damaged mitochondrial DNA
Downstream event: Accelerated, Aging

Part of:
- Nicotinic acetylcholine receptor activation contributes to accumulation of damaged mitochondrial DNA and leads to colony loss/failure (AOP 80)